METTL9 (Homo sapiens): relations recorded in Comparative Toxicogenomics Database
This database curates links between chemicals and genes. Its gene-to-gene pairs are inferred by rule, often only because both genes are linked to the same chemical, so the cited papers may not show a direct effect.

METTL9 has its expression controlled by NOG [PMID 27188386].
METTL9 has its state changed by AQP7 [PMID 11972053, 32406909]; AQP9 [PMID 11972053, 19341753, 32406909]; AS3MT [PMID 28537708, 32406909]; CTSL [PMID 23968587, 32406909]; GSTO1 [PMID 16930657, 32406909]; PNP [PMID 12928150, 19248796, 32406909]; SLCO1B1 [PMID 16479312, 32406909].
METTL9 is affected by 2,3,7,8-tetrachlorodibenzodioxine [PMID 29704546]; CH-223191 [PMID 29704546]; Copper [PMID 20971185]; Lactic Acid [PMID 30851411]; T-2 toxin [PMID 31863870]; aflatoxin B1 [PMID 30157460]; arsenite(3-) [PMID 32406909]; benzo[a]pyrene [PMID 20064835, 26238291]; benzo[a]pyrene diol epoxide I [PMID 26238291]; bisphenol A [PMID 22576693, 28505145, 31601247]; butanal [PMID 26079696]; cisplatin [PMID 27594783]; copper(II) sulfate [PMID 19549813]; dicrotophos [PMID 28302478]; dorsomorphin [PMID 27188386]; formaldehyde [PMID 23649840]; fulvestrant [PMID 31601247]; ochratoxin A [PMID 30559759]; phenylmercury acetate [PMID 26272509, 27188386]; temozolomide [PMID 31758290]; valproic acid [PMID 25979313, 28001369].
METTL9 is in a complex with G3BP1.